Organism: Neisseria meningitidis serogroup C / serotype 2a (strain ATCC 700532 / DSM 15464 / FAM18)

Sub-pathway: ADP-L-glycero-beta-D-manno-heptose from D-glycero-beta-D-manno-heptose 7-phosphate
Step 4 of 4: ADP-L-glycero-D-manno-heptose-6-epimerase, gene hldD (NMC0773), UniProt A1KT78, EC 5.1.3.20
  ADP-D-glycero-beta-D-manno-heptose = ADP-L-glycero-beta-D-manno-heptose [RHEA:17577]
  Cofactors: NADP(+)
  Evidence for the pathway: by sequence model

Pathway: ADP-L-glycero-beta-D-manno-heptose biosynthesis (nucleotide-sugar biosynthesis) in Neisseria meningitidis serogroup C / serotype 2a (strain ATCC 700532 / DSM 15464 / FAM18).
